Isoforms of GPR35 have distinct extracellular N-termini that allosterically modify receptor-transducer coupling and mediate intracellular pathway bias
Isoforms of GPR35 have distinct extracellular N-termini that allosterically modify receptor-transducer coupling and mediate intracellular pathway bias. Hannes Schihada, et al. J Biol Chem. 2022 Sep;298(9):102328. PMC9450150, F2

GPR35 surface expression and project overview.A, sequence alignment of the variable, N-terminal regions of GPR35 short and long. B, comparison of receptor expression of both GPR35 isoforms at the surface of HEK293 cells. Data shown present mean ± s.e.m. of four independent experiments. Statistical significance was tested using One-way ANOVA followed by Tukey’s multiple comparison; p < 0.05. ∗∗∗p < 0.001; ∗∗∗∗p < 0.0001. The negative control (pcDNA transfection) was normalized to 0, and the expression of GPR35 short was set to 1.0 for each individual experiment. C, overview of the employed GPR35 ligands and intracellular signaling pathways monitored in the present study. The signaling components highlighted in red were detected in living cells using different optical biosensors. HEK293, human embryonic kidney 293A.

Candidate Homo sapiens genes, from OCR of the figure and alias matching: GPR35, KRT32, MYO1G, IKBKG, BUD31, ZBTB12, ARHGEF25
